Plicamycin
Mus musculus, Comparative Toxicogenomics Database, MeSH D008926

Plicamycin results in decreased expression of mRNA:
- Bnip3l (PMID 16291751)
- Pfkp (PMID 34087332)

Plicamycin results in decreased expression of protein:
- Gata4, Sp1 (PMID 34087332)
